Relations of Homo sapiens PFKL in HumanCyc, through Pathway Commons
The pairs below are inferred automatically from reactions and complexes. Any citations are for those, not for the pair itself.

PFKL catalyses a step that follows the step catalysed by GNPDA1 [PMID 2960695, 6444721, 6451249, 7825568, 8117307, 9438414 and 4 more]; GNPDA2 [PMID 2960695, 6444721, 6451249, 7825568, 8117307, 9438414 and 4 more]; MPI [PMID 22923583]; PFKFB1 [PMID 2960695, 6444721, 6451249, 7574501, 7825568, 8117307 and 10 more]; PFKFB2 [PMID 11069105, 22923583]; PFKFB3 [PMID 17499765, 22923583]; PFKFB4 [PMID 8830046, 22923583]; TALDO1 [PMID 2960695, 6444721, 6451249, 7825568, 8117307, 8300619 and 3 more]; TIGAR [PMID 2960695, 6444721, 6451249, 7574501, 7825568, 8117307 and 9 more]; TKT [PMID 2960695, 6444721, 6451249, 7825568, 8117307, 8419340 and 2 more]; TKTL1 [PMID 22923583]; TKTL2 [PMID 22923583].